Ligand binding and subsequent Erbb dimer formation initiates signaling through a complex array of intracellular pathways that initiate and control a range of cellular processes
Targeting Gastric Cancer with Trastuzumab: New Clinical Practice and Innovative Developments to Overcome Resistance. Dimitrios H. Roukos. Ann Surg Oncol. 2010 Jan;17(1):14-17. PMC2805793, F1

a Ligand binding and subsequent Erbb dimer formation initiates signaling through a complex array of intracellular pathways that initiate and control a range of cellular processes. Dimer formation results in the cross-phosphorylation of the dimer partners, creating docking sites that allow the recruitment of downstream signaling components and the formation of signaling complexes. Two key signaling pathways activated by the Erbb family dimers are the MAPK pathway, which stimulates proliferation, and the PI3K–Akt pathway, which promotes tumor cell survival (see the figure). Only signaling through these two pathways and some of the known outcomes are shown here for simplicity. b The antibody trastuzumab binds directly to domain IV of the extracellular region of ERBB2, suppressing ERBB2 signaling activity, preventing cleavage of the extracellular domain, and marking tumor cells that overexpress ERBB2 for further immunological attack through antibody-dependent cell-mediated cytotoxicity. GSK3β, glycogen synthase kinase 3β; NF-κB, nuclear factor-κB; PDK1, pyruvate dehydrogenase kinase 1; PIP2, phosphatidylinositol biphosphate; PIP3, phosphatidylinositol triphosphate

Possible Homo sapiens genes, matched automatically to the figure's text: ERBB2, ERBB3, GRB2, PTEN, MTOR, GSK3B, BAD
